Reaction: (6Z,9Z,12Z)-octadecatrienoyl-CoA + (R)-carnitine = gamma-Linolenyl carnitine + CoA
Mass and charge balanced.
Compounds:
- (6Z,9Z,12Z)-octadecatrienoyl-CoA (MNXM1104071; chebi:57363), C39H60N7O17P3S, charge -4, SMILES CCCCC/C=C\C/C=C\C/C=C\CCCCC(=O)SCCNC(=O)CCNC(=O)[C@H](O)C(C)(C)COP(=O)([O-])OP(=O)([O-])OC[C@H]1O[C@@H](N2C=NC3=C2N=CN=C3N)[C@H](O)[C@@H]1OP(=O)([O-])[O-]
- (R)-carnitine (MNXM1105737; chebi:16347), C7H15NO3, charge 0, SMILES C[N+](C)(C)C[C@H](O)CC(=O)[O-]
- gamma-Linolenyl carnitine (MNXM1372333; chebi:165634), C25H43NO4, charge 0, SMILES CCCCC/C=C\C/C=C\C/C=C\CCCCC(=O)O[C@@H](CCC(=O)[O-])[N+](C)(C)C
- CoA (MNXM727276; chebi:57287), C21H32N7O16P3S, charge -4, SMILES CC(C)(COP(=O)([O-])OP(=O)([O-])OC[C@H]1O[C@@H](N2C=NC3=C2N=CN=C3N)[C@H](O)[C@@H]1OP(=O)([O-])[O-])[C@@H](O)C(=O)NCCC(=O)NCCS

The same reaction in each source database:
- BiGG: L-Carnitine + Gamma-linolenoyl-CoA = Coenzyme A + Gamma-linolenyl carnitine
- BiGG: Coenzyme A + Gamma-linolenyl carnitine = L-Carnitine + Gamma-linolenoyl-CoA

Names: Carnitine O-Acetyltransferase; Carnitine O-palmitoyltransferase; Carnitine transferase

Source identifiers: BiGG HMR_2886, BiGG LNLNCGCPT1, BiGG LNLNCGCPT2
MetaNetX MNXR101112
